Relations of Homo sapiens SETD1B in Comparative Toxicogenomics Database, through Pathway Commons
Gene-to-gene relations here were derived automatically, often by joining two papers through a shared chemical. They need not mean that one gene acts on the other.

SETD1B has its expression controlled by INS [PMID 28628672].
SETD1B is affected by (-)-demecolcine [PMID 23649840]; 17beta-estradiol [PMID 31614463]; 3,3',5,5'-tetrabromobisphenol A [PMID 33476716]; 3-isobutyl-1-methyl-7H-xanthine [PMID 28628672]; Arsenic [PMID 25304211]; FR900359 [PMID 37730182]; Resveratrol [PMID 23557933]; Vincristine [PMID 23649840]; aflatoxin B1 [PMID 27153756, 30157460]; all-trans-retinoic acid [PMID 33167477]; benzo[a]pyrene diol epoxide I [PMID 19150397]; berberine [PMID 27311644]; bisphenol F [PMID 28628672]; bortezomib [PMID 20977926]; butanal [PMID 26079696]; cadmium atom [PMID 35301059]; caffeine [PMID 35688186]; cisplatin [PMID 27392435, 27594783]; dexamethasone [PMID 28628672]; dicrotophos [PMID 28302478]; ethanol [PMID 35149083]; formaldehyde [PMID 20655997]; indometacin [PMID 28628672]; irinotecan [PMID 18927307]; ozone [PMID 35430440].
SETD1B is affected by pentanal [PMID 26079696]; trichostatin A [PMID 24935251, 28542535]; urethane [PMID 28818685]; valproic acid [PMID 25979313, 28001369, 29154799].